RMND5A: pathway-derived functional interactions
Reactome functional interaction network. Organism: Homo sapiens.

RMND5A acts on [catalysis] LDHA, PKM, RPS27A, UBA52, UBB, UBC.
RMND5A is functionally linked, without direction, to [same complex] ARMC8, GID4, GID8, MAEA, MKLN1, RANBP9, WDR26.